Pathway figure: Analysis with NIH DAVID, Princeton GO term finder and Ingenuity Pathway Analysis yield similar gene enrichments, biological processes and pathways.The high confidence hit list was also analyzed by IPA for biological pathway enrichment
Paper: Alkylation sensitivity screens reveal a conserved cross-species functionome. David Svilar, et al. Mol Cancer Res. ;10(12):10.1158/1541-7786.MCR-12-0168. PMC3877719, Figure 1
Possible Homo sapiens genes, matched automatically to the figure's text: RRM2, TRIM28, UNG, EIF6, PADI4, ITGB4, CAPNS1, ATP2A3, DCLK1, PLCG2, PPP1R9B, PLCB4, TRPA1, ARPC4, CA4, AVPR1B

Caption: Analysis with NIH DAVID, Princeton GO term finder and Ingenuity Pathway Analysis yield similar gene enrichments, biological processes and pathways.The high confidence hit list was also analyzed by IPA for biological pathway enrichment. One highly significant network generated by Ingenuity Pathway Analysis containing similar biological processes with other analysis methods is shown. The network is composed of many overlapping genes with genes in the high confidence hit list colored green. Genes not tested in the screen are white while non-sensitizing genes tested in the screen are gray. The top functions in the network are nucleic acid metabolism, small molecule biochemistry and metabolic disease with a network score of 24. The network score is the negative logarithm of the p-value.
